# Saxitoxin
KEGG compound C13757

Properties:
Formula: C10H17N7O4
Exact mass: 299.1342
Mol weight: 299.29

Classification:
Natural toxins > Cyanotoxins > Alkaloids > Others
Natural toxins > Marine biotoxins > Paralytic shellfish poisoning; PSP > Carbamate derivatives

Cross-references:
CAS: 35523-89-8
PubChem: 586343
ChEBI: 34970
PDB-CCD: 9SL[PDBj]
NIKKAJI: J365.643H
